pathway: Dormancy and Sporulation

ModelSEED model template for microbial. Each reaction is followed by the functional roles that bring it into a model.

2 H+ + 2 O2- => O2 + H2O2 (rxn00206; conditional)
  requires: Manganese superoxide dismutase (EC 1.15.1.1) OR Superoxide dismutase [Fe] (EC 1.15.1.1) OR Superoxide dismutase [Cu-Zn] precursor (EC 1.15.1.1) OR Superoxide dismutase [Mn] (EC 1.15.1.1) OR Superoxide dismutase [Cu-Zn] (EC 1.15.1.1)